PPM1M (Homo sapiens): relations recorded in HumanCyc
These relations were computed from reaction records, so a cited paper may support only one of the underlying steps.

PPM1M catalyses a step that precedes the step catalysed by GALNT1 [PMID 7592619, 8690719]; GALNT10; GALNT11; GALNT12; GALNT13; GALNT14; GALNT15; GALNT16; GALNT17; GALNT18; GALNT2; GALNT3; GALNT4; GALNT5; GALNT6; GALNT7; GALNT8; GALNT9; GALNTL6; OGT [PMID 2137449]; SELENOO [PMID 30270044].